Regulon: GalR regulon
Organism: Streptococcus thermophilus CNRZ1066
Source: RegPrecise 3
Regulator type: Transcription factor
Regulation mode: repressor
Size: 7 genes in 3 operons
Method: comparative genomics reconstruction; positions are relative to the first gene's start codon
Biological process: Galactose utilization
Effector: Galactose
Regulator family: LacI
Regulator locus tag: str1403
Regulog: GalR - Streptococcaceae

Regulated operons:
Operon lacS-lacLM
  Site: AAAATTTTAGTAAAAAACA at -90 (score 5.6)
  lacS (str1398): Lactose and galactose permease, GPH translocator family
  lacLM (str1397): Beta-galactosidase (EC 3.2.1.23)
Operon galK-galT-galE-galM
  Site: TATATTTTACTAAAAAAAT at -95 (score 5.8)
  galK (str1402): Galactokinase (EC 2.7.1.6)
  galT (str1401): Galactose-1-phosphate uridylyltransferase (EC 2.7.7.10)
  galE (str1400): UDP-glucose 4-epimerase (EC 5.1.3.2)
  galM (str1399): Aldose 1-epimerase (EC 5.1.3.3)
Operon galR
  Site: ATTTTTTTAGTAAAATATA at -66 (score 5.7)
  galR (str1403): Galactose utilization transcriptional regulator GalR, LacI family
